Organism: Homo sapiens
Cofactors: Heme, NADP
EC: 1.11.1.6
Copies in the complex: 4

## Function
Occurs in almost all aerobically respiring organisms and serves to protect cells from the toxic effects of hydrogen peroxide. Promotes growth of cells including T-cells, B-cells, myeloid leukemia cells, melanoma cells, mastocytoma cells and normal and transformed fibroblast cells.

## Reactions catalysed
2 Hydrogen peroxide => Oxygen + 2 Water
Ethanol + Hydrogen peroxide => Acetaldehyde + 2 Water
2 3-Hydroxyanthranilic acid + Oxygen => Cinnavalininate + 2 Water

Enzyme or complex: Catalase (CAT, UniProt P04040)